26-Hydroxycholest-4-en-3-one (cpd21376) in ModelSEED biochemistry

formula C27H44O2, charge 0, mass 400.0; SMILES CC(CO)CCC[C@@H](C)[C@H]1CC[C@H]2[C@@H]3CC=C4CC(=O)CC[C@]4(C)[C@H]3CC[C@]12C; InChIKey INJATQJTRGLRBH-XVENTEFESA-N

KEGG C20143

Formed in:
- NADH + O2 + H+ + Cholestenone => H2O + NAD + 26-Hydroxycholest-4-en-3-one (rxn16700, EC 1.14.13.141)
Consumed in:
- 26-Hydroxycholest-4-en-3-one => Androstenedione (rxn16757)